MNXR176791: RXN-4122.c

Reaction: CO2 + a fatty aldehyde + H2O = 2R-HYDROPEROXY-FATTY-ACIDS
Not balanced or not checked.
Compounds:
- CO2 (MNXM13; chebi:16526), CO2, charge 0, SMILES O=C=O
- a fatty aldehyde (MNXM53135; chebi:35746), CHO*, charge 0, SMILES [*]C=O
- H2O (WATER; mnx:WATER), H2O, charge 0, SMILES [H]O[H]
- 2R-HYDROPEROXY-FATTY-ACIDS (MNXM740401; seedM:cpd21989), C2H2O4*, charge -1, SMILES [*][C@@H](OO)C(=O)[O-]

The same reaction in each source database:
- ModelSEED rxn23890 (RXN-4122.c): H+ + 2R-HYDROPEROXY-FATTY-ACIDS = H2O + CO2 + Fatty-Aldehydes
